One subsystem of OptFlux repository model iVS941, a genome-scale metabolic model of Methanosarcina acetivorans C2A: 1 reaction and 1 gene.
The model file names no subsystems; reactions are grouped by the subsystem or pathway that their identifiers have in BiGG, VMH, KEGG or MetaCyc, so a group may be only a fragment of its pathway.

1. acetolactate decarboxylase, EC 4.1.1.5
   S 2 Acetolactate + H -> R Acetoin + CO2  (cytosol)
   Genes: MA_RS19510

Subsystem: Carbohydrate Metabolism